One subsystem of Koduru2022 - Lactobacillus plantarum ATCC8014 (BioModels MODEL2210190006), a genome-scale metabolic model of Lactiplantibacillus plantarum: 176 reactions and 172 genes (part 2 of 2).

reaction | equation | compartment | EC | gene rule | PMID
phenyl lactate diffusion | Phenyl lactate [cytoplasm] => Phenyl lactate [extracellular] | several | - | - | -
phosphate transport via ABC system | ATP [cytoplasm] + H2O [cytoplasm] + Phosphate [extracellular] => ADP [cytoplasm] + H+ [cytoplasm] + 2 Phosphate [cytoplasm] | several | 3.6.3.27 | COBRAProtein573 and COBRAProtein574 and COBRAProtein575 and COBRAProtein576 and COBRAProtein577 and COBRAProtein578 and COBRAProtein579 | -
phosphate transport in/out via proton symporter | H+ [extracellular] + Phosphate [extracellular] => H+ [cytoplasm] + Phosphate [cytoplasm] | several | - | - | -
Pantothenate reversible transport via proton symport | H+ [extracellular] + (R)-Pantothenate [extracellular] <=> H+ [cytoplasm] + (R)-Pantothenate [cytoplasm] | several | - | - | -
diphosphate transport in via ABC system | ATP [cytoplasm] + H2O [cytoplasm] + Diphosphate [extracellular] => ADP [cytoplasm] + H+ [cytoplasm] + Phosphate [cytoplasm] + Diphosphate [cytoplasm] | several | - | COBRAProtein573 and COBRAProtein574 and COBRAProtein575 and COBRAProtein576 and COBRAProtein577 and COBRAProtein578 and COBRAProtein579 | -
L-proline transport in via proton symport | H+ [extracellular] + L-Proline [extracellular] <=> H+ [cytoplasm] + L-Proline [cytoplasm] | several | - | - | -
putrescine transport via ABC system | ATP [cytoplasm] + H2O [cytoplasm] + Putrescine [extracellular] => ADP [cytoplasm] + H+ [cytoplasm] + Phosphate [cytoplasm] + Putrescine [cytoplasm] | several | 3.6.3.31 | COBRAProtein623 and COBRAProtein622 and COBRAProtein621 and COBRAProtein620 | -
pyridoxamine transport | H+ [extracellular] + Pyridoxamine [extracellular] <=> H+ [cytoplasm] + Pyridoxamine [cytoplasm] | several | - | - | -
ribose transport in via proton symporter | H+ [extracellular] + D-Ribose [extracellular] => H+ [cytoplasm] + D-Ribose [cytoplasm] | several | - | COBRAProtein638 | -
L-rhamnose transport via proton symport | H+ [extracellular] + L-Rhamnose [extracellular] => H+ [cytoplasm] + L-Rhamnose [cytoplasm] | several | - | COBRAProtein642 | -
D-sorbitol transport via PEP:Pyr PTS | Phosphoenolpyruvate [cytoplasm] + D-Sorbitol [extracellular] => Pyruvate [cytoplasm] + D-Sorbitol 6-phosphate [cytoplasm] | several | 2.7.1.69 | COBRAProtein651 and COBRAProtein652 and COBRAProtein653 | -
D serine transport inout via proton symport | H+ [extracellular] + D-Serine [extracellular] <=> H+ [cytoplasm] + D-Serine [cytoplasm] | several | - | COBRAProtein84 | -
L-serine transport in/out via proton symport | H+ [extracellular] + L-Serine [extracellular] <=> H+ [cytoplasm] + L-Serine [cytoplasm] | several | - | COBRAProtein661 | -
sulfate transport in/out via sodium symport | Sodium [extracellular] + Sulfate [extracellular] <=> Sodium [cytoplasm] + Sulfate [cytoplasm] | several | - | COBRAProtein669 | -
spermidine transport via ABC system | ATP [cytoplasm] + H2O [cytoplasm] + Spermidine [extracellular] => ADP [cytoplasm] + H+ [cytoplasm] + Phosphate [cytoplasm] + Spermidine [cytoplasm] | several | 3.6.3.31 | COBRAProtein623 and COBRAProtein622 and COBRAProtein621 and COBRAProtein620 | -
succinate transporter in/out via proton symport | H+ [extracellular] + Succinate [extracellular] <=> H+ [cytoplasm] + Succinate [cytoplasm] | several | - | - | -
sucrose transport via PEP:Pyr PTS | Phosphoenolpyruvate [cytoplasm] + Sucrose [extracellular] => Pyruvate [cytoplasm] + Sucrose 6-phosphate [cytoplasm] | several | 2.7.1.69 | COBRAProtein677 or (COBRAProtein678 and COBRAProtein23 and COBRAProtein24) or (COBRAProtein310 and COBRAProtein311 and COBRAProtein23 and COBRAProtein24) | -
thiamine transport via ABC system | ATP [cytoplasm] + H2O [cytoplasm] + Thiamin [extracellular] => ADP [cytoplasm] + H+ [cytoplasm] + Phosphate [cytoplasm] + Thiamin [cytoplasm] | several | - | - | -
thymidine transport in via proton symport | H+ [extracellular] + Thymidine [extracellular] => H+ [cytoplasm] + Thymidine [cytoplasm] | several | - | COBRAProtein686 | -
L-threonine transport in via proton symport | H+ [extracellular] + L-Threonine [extracellular] <=> H+ [cytoplasm] + L-Threonine [cytoplasm] | several | - | - | -
trehalose transport via PEP:Pyr PTS | Phosphoenolpyruvate [cytoplasm] + Trehalose [extracellular] => Pyruvate [cytoplasm] + alpha,alpha-Trehalose 6-phosphate [cytoplasm] | several | 2.7.1.69 | COBRAProtein697 and COBRAProtein698 and COBRAProtein23 and COBRAProtein24 | -
L-tryptophan transport in/out via proton symport | H+ [extracellular] + L-Tryptophan [extracellular] <=> H+ [cytoplasm] + L-Tryptophan [cytoplasm] | several | - | - | -
L-tyrosine transport in/out via proton symport | H+ [extracellular] + L-Tyrosine [extracellular] <=> H+ [cytoplasm] + L-Tyrosine [cytoplasm] | several | - | - | -
uracil transport in via proton symport | H+ [extracellular] + Uracil [extracellular] => H+ [cytoplasm] + Uracil [cytoplasm] | several | - | COBRAProtein721 | -
L-valine transport via ABC system | ATP [cytoplasm] + H2O [cytoplasm] + L-Valine [extracellular] => ADP [cytoplasm] + H+ [cytoplasm] + Phosphate [cytoplasm] + L-Valine [cytoplasm] | several | - | COBRAProtein397 and COBRAProtein398 and COBRAProtein399 and COBRAProtein400 and COBRAProtein401 | -
L-valine transport in/out via proton symport | H+ [extracellular] + L-Valine [extracellular] <=> H+ [cytoplasm] + L-Valine [cytoplasm] | several | - | COBRAProtein404 or COBRAProtein402 or COBRAProtein403 | -
xanthine transport in via proton symport | H+ [extracellular] + Xanthine [extracellular] => H+ [cytoplasm] + Xanthine [cytoplasm] | several | - | COBRAProtein724 | -
zinc transport in via ABC system | ATP [cytoplasm] + H2O [cytoplasm] + Zinc [extracellular] => ADP [cytoplasm] + H+ [cytoplasm] + Phosphate [cytoplasm] + Zinc [cytoplasm] | several | - | COBRAProtein726 | -
L-arginine transport via ABC system | L-Arginine [extracellular] + ATP [cytoplasm] + H2O [cytoplasm] => ADP [cytoplasm] + L-Arginine [cytoplasm] + H+ [cytoplasm] + Phosphate [cytoplasm] | several | 3.6.3.21 | COBRAProtein730 and COBRAProtein321 and COBRAProtein729 | -
Fe3 ATP transport | ATP [cytoplasm] + Iron (Fe3+) [extracellular] + H2O [cytoplasm] => ADP [cytoplasm] + Iron (Fe3+) [cytoplasm] + H+ [cytoplasm] + Phosphate [cytoplasm] | several | - | COBRAProtein732 and COBRAProtein733 and COBRAProtein734 | -
D galactose transport in via proton symport | D-Galactose [extracellular] + H+ [extracellular] => D-Galactose [cytoplasm] + H+ [cytoplasm] | several | - | COBRAProtein416 | -
D-methionine ABC transporter ATPase | ATP [cytoplasm] + H2O [cytoplasm] + D-Methionine [extracellular] => ADP [cytoplasm] + H+ [cytoplasm] + D-Methionine [cytoplasm] + Phosphate [cytoplasm] | several | - | COBRAProtein735 and COBRAProtein736 | -
L-methionine transport via ABC system | ATP [cytoplasm] + H2O [cytoplasm] + L-Methionine [extracellular] => ADP [cytoplasm] + H+ [cytoplasm] + L-Methionine [cytoplasm] + Phosphate [cytoplasm] | several | - | COBRAProtein735 and COBRAProtein736 | -
ABC transporter of L-proline | ATP [cytoplasm] + H2O [cytoplasm] + L-Proline [extracellular] => ADP [cytoplasm] + H+ [cytoplasm] + Phosphate [cytoplasm] + L-Proline [cytoplasm] | several | - | COBRAProtein149 | -
Transport of a ketoglutarate extracellular | 2-Oxoglutarate [extracellular] + H+ [extracellular] <=> 2-Oxoglutarate [cytoplasm] + H+ [cytoplasm] | several | - | COBRAProtein747 | -
cobalt Co2 transport via diffusion | CO2 [cytoplasm] <=> CO2 [extracellular] | several | - | COBRAProtein757 | -
Potassium transport | Potassium [extracellular] <=> Potassium [cytoplasm] | several | - | COBRAProtein763 | -
manganese transport in via proton symport | H+ [extracellular] + Mn2+ [extracellular] => H+ [cytoplasm] + Mn2+ [cytoplasm] | several | - | COBRAProtein766 or COBRAProtein764 or COBRAProtein765 | -
sodium transport out via proton antiport | H+ [cytoplasm] + Sodium [extracellular] <=> H+ [extracellular] + Sodium [cytoplasm] | several | - | COBRAProtein770 or COBRAProtein769 or COBRAProtein772 or COBRAProtein771 or COBRAProtein767 or COBRAProtein768 | -
arabinose ABC transporter permease | L-Arabinose [extracellular] + ATP [cytoplasm] + H2O [cytoplasm] => ADP [cytoplasm] + L-Arabinose [cytoplasm] + H+ [cytoplasm] + Phosphate [cytoplasm] | several | - | COBRAProtein775 | -
vitamin C permease | L-Ascorbate [extracellular] + H+ [extracellular] => L-Ascorbate [cytoplasm] + H+ [cytoplasm] | several | - | COBRAProtein372 | -
Cyanate permease | Cyanate [extracellular] => Cyanate [cytoplasm] + H+ [cytoplasm] | several | - | COBRAProtein777 | -
Cobalt transport via ABC system | CO2 [extracellular] + ATP [cytoplasm] + H2O [cytoplasm] => CO2 [cytoplasm] + ADP [cytoplasm] + H+ [cytoplasm] + Phosphate [cytoplasm] | several | - | (COBRAProtein779 and COBRAProtein778 and COBRAProtein782 and COBRAProtein781 and COBRAProtein780 and COBRAProtein786 and COBRAProtein785 and COBRAProtein784) or (COBRAProtein783 and COBRAProtein788) or COBRAProtein787 | -
Co cation transporter | CO2 [extracellular] => CO2 [cytoplasm] | several | - | COBRAProtein789 or COBRAProtein757 | -
D-fructose transport via PEP:Pyr PTS (f6p generating) | D-Fructose [extracellular] + Phosphoenolpyruvate [cytoplasm] => D-Fructose 6-phosphate [cytoplasm] + Pyruvate [cytoplasm] | several | 2.7.1.69 | COBRAProtein451 or COBRAProtein448 or COBRAProtein776 | -
Fructose permease | D-Fructose [extracellular] + H+ [extracellular] => D-Fructose [cytoplasm] + H+ [cytoplasm] | several | - | COBRAProtein95 | -
D-glucose permease | D-Glucose [extracellular] + H+ [extracellular] => D-Glucose [cytoplasm] + H+ [cytoplasm] | several | - | COBRAProtein791 | -
glycerol uptake facilitator related permease | Glycerol [extracellular] + H+ [extracellular] => Glycerol [cytoplasm] + H+ [cytoplasm] | several | - | COBRAProtein348 or COBRAProtein346 | -
ABC transporter of hydrogen carbonate | ATP [cytoplasm] + H2O [cytoplasm] + Bicarbonate [extracellular] => ADP [cytoplasm] + H+ [cytoplasm] + Bicarbonate [cytoplasm] + Phosphate [cytoplasm] | several | - | COBRAProtein150 | -
lactose sodium symporter | Lactose [extracellular] + Sodium [extracellular] => Lactose [cytoplasm] + Sodium [cytoplasm] | several | - | COBRAProtein415 | -
Maltose transporter | H+ [extracellular] + Maltose [extracellular] => H+ [cytoplasm] + Maltose [cytoplasm] | several | - | COBRAProtein794 or COBRAProtein796 or COBRAProtein795 | -
Na+/malate symporter | L-Malate [extracellular] + Sodium [extracellular] => L-Malate [cytoplasm] + Sodium [cytoplasm] | several | - | COBRAProtein432 | -
Molybdenum transport via ABC system | Molybdenum [extracellular] + ATP [cytoplasm] + H2O [cytoplasm] => Molybdenum [cytoplasm] + ADP [cytoplasm] + H+ [cytoplasm] + Phosphate [cytoplasm] | several | - | COBRAProtein798 and COBRAProtein783 and COBRAProtein788 | -
ammonia permease | H+ [extracellular] + Ammonium [extracellular] => H+ [cytoplasm] + Ammonium [cytoplasm] | several | - | COBRAProtein493 | -
Nickel transport via ABC system | Nickel [extracellular] + ATP [cytoplasm] + H2O [cytoplasm] => Nickel [cytoplasm] + ADP [cytoplasm] + H+ [cytoplasm] + Phosphate [cytoplasm] | several | - | COBRAProtein799 or (COBRAProtein798 and COBRAProtein783 and COBRAProtein788) | -
ribose ABC transporter permease | ATP [cytoplasm] + H2O [cytoplasm] + D-Ribose [extracellular] => ADP [cytoplasm] + H+ [cytoplasm] + Phosphate [cytoplasm] + D-Ribose [cytoplasm] | several | 3.6.3.17 | COBRAProtein775 | -
Na+/xyloside symporter related transporter | Sodium [extracellular] + xyloside [extracellular] => Sodium [cytoplasm] + xyloside [cytoplasm] | several | - | COBRAProtein803 | -
xylose ABC transporter permease | ATP [cytoplasm] + H2O [cytoplasm] + D-Xylose [extracellular] => ADP [cytoplasm] + H+ [cytoplasm] + Phosphate [cytoplasm] + D-Xylose [cytoplasm] | several | - | COBRAProtein804 | -
D-xylose proton-symporter | H+ [extracellular] + D-Xylose [extracellular] => H+ [cytoplasm] + D-Xylose [cytoplasm] | several | - | COBRAProtein95 | -
Zn cation transporter | Zinc [extracellular] => Zinc [cytoplasm] | several | - | COBRAProtein789 | -
Acetoin ABC transporter | (R)-Acetoin [extracellular] + ATP [cytoplasm] + H2O [cytoplasm] => (R)-Acetoin [cytoplasm] + ADP [cytoplasm] + H+ [cytoplasm] + Phosphate [cytoplasm] | several | - | COBRAProtein807 or COBRAProtein808 | -
Glycerol-3-phosphate transport via ABC system | ATP [cytoplasm] + Glycerol 3-phosphate [extracellular] + H2O [cytoplasm] => ADP [cytoplasm] + sn-Glycerol 3-phosphate [cytoplasm] + H+ [cytoplasm] + Phosphate [cytoplasm] | several | - | COBRAProtein809 or COBRAProtein810 | -
sulfite transport via diffusion | Sulfite [cytoplasm] => Sulfite [extracellular] | several | - | COBRAProtein811 | -
Propionate transport, diffusion | Propionate (n-C3:0) [cytoplasm] <=> Propionate (n-C3:0) [extracellular] | several | - | - | -
H2O2 diffusion, extracellular | Hydrogen peroxide [extracellular] <=> Hydrogen peroxide [cytoplasm] | several | - | - | -
Stachyose transport | H+ [extracellular] + Stachyose [extracellular] => H+ [cytoplasm] + Stachyose [cytoplasm] | several | - | COBRAProtein416 | -
Galactosylglycerol transport | Galactosylglycerol [extracellular] + H+ [extracellular] => Galactosylglycerol [cytoplasm] + H+ [cytoplasm] | several | - | COBRAProtein416 | -
Galactosylinositol transport | 1 alpha D Galactosyl myo inositol [extracellular] + H+ [extracellular] => 1 alpha D Galactosyl myo inositol [cytoplasm] + H+ [cytoplasm] | several | - | COBRAProtein416 | -
Epimelibiose transport | Epimelibiose [extracellular] + H+ [extracellular] => Epimelibiose [cytoplasm] + H+ [cytoplasm] | several | - | COBRAProtein416 | -
N-acetylmuramate transport via PEP:Pyr PTS | N-Acetylmuramate [extracellular] + Phosphoenolpyruvate [cytoplasm] => N-acetylmuramate 6-phosphate [cytoplasm] + Pyruvate [cytoplasm] | several | 2.7.1.69 | COBRAProtein814 and COBRAProtein141 and COBRAProtein310 | -
Starch transport via proton symport | H+ [extracellular] + Starch [extracellular] => H+ [cytoplasm] + Starch [cytoplasm] | several | - | COBRAProtein794 | - Closed in the default model.
Starch transport via ABC system | ATP [cytoplasm] + H2O [cytoplasm] + Starch [extracellular] => ADP [cytoplasm] + Phosphate [cytoplasm] + Starch [cytoplasm] | several | - | COBRAProtein440 and COBRAProtein441 and COBRAProtein442 and COBRAProtein443 | -
Kestose transport via PTS system | Kestose (2 fru, 1 glc inulin-type fructo-oligosaccharide) [extracellular] + Phosphoenolpyruvate [cytoplasm] => Kestose 6 phosphate [cytoplasm] + Pyruvate [cytoplasm] | several | 2.7.1.69 | (COBRAProtein677 and COBRAProtein23 and COBRAProtein24) or (COBRAProtein678 and COBRAProtein23 and COBRAProtein24) or (COBRAProtein310 and COBRAProtein311 and COBRAProtein23 and COBRAProtein24) | -
beta-fructofuranosidase(Kestose) | H2O + Kestose 6 phosphate => D-Fructose + Sucrose 6-phosphate | cytoplasm | 3.2.1.26 | COBRAProtein254 | -
methanethiol diffusion | Methanethiol [cytoplasm] <=> Methanethiol [extracellular] | several | - | - | -
Glycoaldehydye reversible transport | Glycolaldehyde [cytoplasm] <=> Glycolaldehyde [extracellular] | several | - | - | -
Mannitol transport, diffusion | D-Mannitol [cytoplasm] => D-Mannitol [extracellular] | several | - | - | -
mannitol transport via PEP:Pyr PTS | D-Mannitol [extracellular] + Phosphoenolpyruvate [cytoplasm] => D-Mannitol 1-phosphate [cytoplasm] + Pyruvate [cytoplasm] | several | 2.7.1.69 | (COBRAProtein473 and COBRAProtein474 and COBRAProtein23 and COBRAProtein24) or (COBRAProtein23 and COBRAProtein24) | -
D aspartate transport inout via proton symport | D-Aspartate [extracellular] + H+ [extracellular] <=> D-Aspartate [cytoplasm] + H+ [cytoplasm] | several | - | COBRAProtein84 | -
Raffinose transport in via symport | H+ [extracellular] + Raffinose [extracellular] => H+ [cytoplasm] + Raffinose [cytoplasm] | several | - | COBRAProtein416 | -
Mannotriose transport in via symport | H+ [extracellular] + Mannotriose (beta-1,4) [extracellular] => H+ [cytoplasm] + Mannotriose (beta-1,4) [cytoplasm] | several | - | COBRAProtein416 | -
Manganese transport via ABC system | Mn2+ [extracellular] + ATP [cytoplasm] + H2O [cytoplasm] => Mn2+ [cytoplasm] + ADP [cytoplasm] + H+ [cytoplasm] + Phosphate [cytoplasm] | several | - | (COBRAProtein726 and COBRAProtein470 and COBRAProtein469 and COBRAProtein726) or (COBRAProtein821 and COBRAProtein783 and COBRAProtein788) | -
Magnesium transport | Magnesium [cytoplasm] <=> Magnesium [extracellular] | several | - | COBRAProtein757 | -
Mg transport | Magnesium [extracellular] => Magnesium [cytoplasm] | several | - | COBRAProtein789 or COBRAProtein757 | -

Subsystem: Transport reactions